Pathway figure: NFKB pathway genes with correlation to HOXA1 expression in breast cancer
Paper: HOXA1 binds RBCK1/HOIL-1 and TRAF2 and modulates the TNF/NF-κB pathway in a transcription-independent manner. Arnaud Taminiau, et al. Nucleic Acids Res. 2016 Sep 6;44(15):7331-7349. PMC5009750, F1
Text mining of the figure suggests these Homo sapiens genes: LCK, LAT, PLCG1, ATM, ZAP70, BLNK, PRKCB, BCR, SYK, LYN, CFLAR, XIAP, BCL2, TNF, TRADD, NFKB2, TRIM25, NFKB1, LBP, CD14, TIRAP, PTGS2, TRAF6, LY96, CXCL2, CNTF, PLAU, NGF, CD40LG, CD40, TRAF3, TRAF2, TNFSF11, LTA, LTB, LTBR, TNFSF14, CXCL12

Caption: NF-κB pathway genes with correlation to HOXA1 expression in breast cancer. Graphical overview of the NF-κB pathway showing pathway genes with a significant correlation to HOXA1 expression in the Bertucci-266 dataset. The KEGG NF-κB pathway graph with constituent genes (in pale green boxes with narrow border) is overlaid with boxes representing positively or negatively correlating genes (gene name on a green background with thick green border, or on a yellow background with thick red border, respectively). More details on correlations are in Table . The overview shows an almost comprehensive positive correlation with HOXA1 mRNA expression, strongly suggesting that the NF-κB pathway is activated by HOXA1 in breast cancer cells.
